RbsR regulon
Burkholderia vietnamiensis G4, RegPrecise 3

Biological process: Ribose utilization
Effector: Ribose
Regulator family: LacI
Regulator locus tag: Bcep1808_1561
Regulog: RbsR - Burkholderia
Regulator type: Transcription factor
Regulation mode: repressor
Size: 5 genes in 1 operons
Method: comparative genomics reconstruction; positions are relative to the first gene's start codon

Regulated operons:
Operon rbsB-rbsA-rbsC-rbsR-rbsK
  Site: TAGCGCAAACGTTTGCTTGC at -80 (score 6.1)
  rbsB (Bcep1808_1558): Ribose ABC transport system, periplasmic ribose-binding protein RbsB (TC 3.A.1.2.1)
  rbsA (Bcep1808_1559): Ribose ABC transport system, ATP-binding protein RbsA (TC 3.A.1.2.1)
  rbsC (Bcep1808_1560): Ribose ABC transport system, permease protein RbsC (TC 3.A.1.2.1)
  rbsR (Bcep1808_1561): Transcriptional repressor of ribose utilization, LacI family
  rbsK (Bcep1808_1562): Ribokinase (EC 2.7.1.15)
